Category: Epilepsy, Temporal Lobe
Organism: Homo sapiens
Source: DisGeNet, disease

Members (22):
BDKRB1, BDKRB2, CNR1, GRM1, GRM2, GRM3, GRM4, GRM5, KCNC4, KDR, NPY, NPY2R, P2RX4, P2RX7, SLC12A2, SLC12A5, SLC1A1, SLIT2, TEK, TRPV1, VDR, VEGFA